Pathway figure: Virus-host interaction analysis in colorectal cancer identifies core virus network signature and small molecules
Paper: Virus-host interaction analysis in colorectal cancer identifies core virus network signature and small molecules. Sai Krishna A.V.S, et al. Comput Struct Biotechnol J. 2022;20:4025-4039. PMC9356043, F9
Automatic matches of the figure's words to Homo sapiens gene names (unchecked): CDH1, TP53, CDK2, CDH3, DEK, DDX3Y, DDX3X

Caption: Schematic representation of core network. The viruses-host CRC core network regulating cell cycle pathway and small molecules modulating the virus protein targets. This diagram is created with BioRender.com.
